# Ubiquitin E3 ligase (CDC34, CUL1, RBX1)

Organism: Homo sapiens

## Subunits
Ubiquitin-conjugating enzyme E2 R1 (CDC34, UniProt P49427), EC 6.3.2.19. Accepts ubiquitin from the E1 complex and catalyzes its covalent attachment to other proteins. In vitro catalyzes 'Lys-48'-linked polyubiquitination. Cooperates with the E2 UBCH5C and the SCF(FBXW11) E3 ligase complex for the polyubiquitination of NFKBIA leading to its subsequent proteasomal degradation. Performs ubiquitin chain elongation building ubiquitin chains from the UBE2D3-primed NFKBIA-linked ubiquitin. UBE2D3 acts as an initiator E2, priming the phosphorylated NFKBIA target at positions 'Lys-21' and/or 'Lys-22' with a monoubiquitin. Cooperates with the SCF(SKP2) E3 ligase complex to regulate cell proliferation through ubiquitination and degradation of MYBL2 and KIP1. Involved in ubiquitin conjugation and degradation of CREM isoform ICERIIgamma and ATF15 resulting in abrogation of ICERIIgamma- and ATF5-mediated repression of cAMP-induced transcription during both meiotic and mitotic cell cycles. Involved in the regulation of the cell cycle G2/M phase through its targeting of the WEE1 kinase for ubiquitination and degradation. Also involved in the degradation of beta-catenin. Is target of human herpes virus 1 protein ICP0, leading to ICP0-dependent dynamic interaction with proteasomes.
Cullin-1 (CUL1, UniProt Q13616). Core component of multiple cullin-RING-based SCF (SKP1-CUL1-F-box protein) E3 ubiquitin-protein ligase complexes, which mediate the ubiquitination of proteins involved in cell cycle progression, signal transduction and transcription. In the SCF complex, serves as a rigid scaffold that organizes the SKP1-F-box protein and RBX1 subunits. May contribute to catalysis through positioning of the substrate and the ubiquitin-conjugating enzyme. The E3 ubiquitin-protein ligase activity of the complex is dependent on the neddylation of the cullin subunit and exchange of the substrate recognition component is mediated by TIP120A/CAND1. The functional specificity of the SCF complex depends on the F-box protein as substrate recognition component. SCF(BTRC) and SCF(FBXW11) direct ubiquitination of CTNNB1 and participate in Wnt signaling. SCF(FBXW11) directs ubiquitination of phosphorylated NFKBIA. SCF(BTRC) directs ubiquitination of NFKBIB, NFKBIE, ATF4, SMAD3, SMAD4, CDC25A, FBXO5 and probably NFKB2. SCF(SKP2) directs ubiquitination of phosphorylated CDKN1B/p27kip and is involved in regulation of G1/S transition. SCF(SKP2) directs ubiquitination of ORC1, CDT1, RBL2, ELF4, CDKN1A, RAG2, FOXO1A, and probably MYC and TAL1. SCF(FBXW7) directs ubiquitination of cyclin E, NOTCH1 released notch intracellular domain (NICD), and probably PSEN1. SCF(FBXW2) directs ubiquitination of GCM1. SCF(FBXO32) directs ubiquitination of MYOD1. SCF(FBXO7) directs ubiquitination of BIRC2 and DLGAP5. SCF(FBXO33) directs ubiquitination of YBX1. SCF(FBXO1) directs ubiquitination of BCL6 and DTL but does not seem to direct ubiquitination of TP53. SCF(BTRC) mediates the ubiquitination of NFKBIA at 'Lys-21' and 'Lys-22'; the degradation frees the associated NFKB1-RELA dimer to translocate into the nucleus and to activate transcription. SCF(CCNF) directs ubiquitination of CCP110. SCF(FBXL3) and SCF(FBXL21) direct ubiquitination of CRY1 and CRY2. SCF(FBXO9) direct ubiquitination of TTI1 and TELO2. SCF(FBXO10) directs ubiquitination of BCL2.
E3 ubiquitin-protein ligase RBX1 (RBX1, UniProt P62877), EC 6.3.2.-. E3 ubiquitin ligase component of multiple cullin-RING-based E3 ubiquitin-protein ligase complexes which mediate the ubiquitination and subsequent proteasomal degradation of target proteins, including proteins involved in cell cycle progression, signal transduction, transcription and transcription-coupled nucleotide excision repair. The functional specificity of the E3 ubiquitin-protein ligase complexes depends on the variable substrate recognition components. As a component of the CSA complex promotes the ubiquitination of ERCC6 resulting in proteasomal degradation. Through the RING-type zinc finger, seems to recruit the E2 ubiquitination enzyme, like CDC34, to the complex and brings it into close proximity to the substrate. Probably also stimulates CDC34 autoubiquitination. May be required for histone H3 and histone H4 ubiquitination in response to ultraviolet and for subsequent DNA repair. Promotes the neddylation of CUL1, CUL2, CUL4 and CUL4 via its interaction with UBE2M. Involved in the ubiquitination of KEAP1, ENC1 and KLHL41. In concert with ATF2 and CUL3, promotes degradation of KAT5 thereby attenuating its ability to acetylate and activate ATM.